# Autosome Abnormalities
Organism: Homo sapiens
Source: DisGeNet, disease

Members (16):
- CDK6, EPAS1, ERCC1, GSTM1, GSTP1, GSTT1, KMT2A, MYCN, NAT1, OGG1, POT1, SULT1A1, SULT1A2, UBE2C, XPC, XRCC4